Organism: Homo sapiens

Regulation collected from pathway and interaction resources:
- AR (Androgen receptor) regulates transcription of [this gene product] [HTRIdb; PMID 20610535]
- E2F4 (Transcription factor E2F4) regulates transcription of [this gene product] [HTRIdb; PMID 17531812]

Intercellular roles and location: intracellular, transmembrane

Target: ST6GALNAC5
Identifier: Q9BVH7
Protein name: Alpha-N-acetylgalactosaminide alpha-2,6-sialyltransferase 5